# Ras-related protein Rab-3A (RAB3A, UniProt P20336)

Organism: Homo sapiens

## Function
Involved in exocytosis by regulating a late step in synaptic vesicle fusion. Could play a role in neurotransmitter release by regulating membrane flow in the nerve terminal.

## Regulation
Regulating synaptic membrane exocytosis protein 2 activates (+) Ras-related protein Rab-3A
Ras-related protein Rab-3A activates (+) vesicle associated membrane protein 2